COX5A (cytochrome c oxidase subunit Va)
Signalling relations curated in SPIKE. Organism: Homo sapiens.

- Interacts with: UBE2I (IP) [PMID 16713569]; VHL (Y2H) [PMID 17145710]; COPS6 (IP) [PMID 16169070]; TMBIM4 (Y2H) [PMID 17145710]; NELFCD (IP) [PMID 17353931]